Kctd16 mouse PMID:27717812
GO-CAM causal activity model. Organism: Mus musculus.

Activities:
1. activity of Kctd16 [PMID 27717812]
   is causally upstream of or within behavioral fear response [PMID 27717812]

2. activity of Kctd16 [PMID 27717812]
   is causally upstream of or within memory [PMID 27717812]

Gene products: Kctd16